ASB2: innate immunity interactions
Curated in InnateDB. Organism: Homo sapiens.

ASB2 interacts with MLL (physical association). anti tag coimmunoprecipitation, epithelial cell, embryonic kidney cell line, PMID 22174154; coimmunoprecipitation, promyelocytic leukemia cell line, PMID 22174154; affinity chromatography technology, PMID 22174154